# ARHGAP26
Organism: Homo sapiens
Identifier: Q9UNA1
Protein name: Rho GTPase-activating protein 26

Regulation collected from pathway and interaction resources:
- RHOA (Transforming protein RhoA) inhibits ARHGAP26 [Adhesome, HINT; PMID 11432776, 8649427, 32203420]
- PKN3 (Serine/threonine-protein kinase N3) activates ARHGAP26 [HINT, HPRD, IntAct, Lit-BM-17, PhosphoPoint, Wang; PMID 11432776, 32707033]
- PTK2 (Focal adhesion kinase 1) activates ARHGAP26 [Adhesome, Cui2007, HPRD, PhosphoPoint, Wang; PMID 8649427, 9858476]
- INSR (Insulin receptor) acts on ARHGAP26 [Adhesome, HPRD, PhosphoPoint; PMID 7836419]
- MAPK1 (Mitogen-activated protein kinase 1) acts on ARHGAP26 [SIGNOR, iPTMnet; PMID 9525907]
- MAPK3 (Mitogen-activated protein kinase 3) acts on ARHGAP26 [SIGNOR; PMID 9525907]
- PKN1 (Serine/threonine-protein kinase N1) acts on ARHGAP26 [HPRD, PhosphoPoint; PMID 11432776]
- CTNNB1 (Catenin beta-1) induces transcription of ARHGAP26 [TFactS; PMID 15592430]
- E2F4 (Transcription factor E2F4) regulates transcription of ARHGAP26 [HOCOMOCO, HTRIdb, JASPAR, PAZAR, DoRothEA confidence C; PMID 17531812]
- FOXP3 (Forkhead box protein P3) regulates transcription of ARHGAP26 [HTRIdb; PMID 20554955]
- hsa-miR-573 targets the mRNA of ARHGAP26 [miRTarBase; PMID 24067935]
- Phosphorylation at Ser685 by MAPK1 [SIGNOR; PMID 9525907]; MAPK3 [SIGNOR; PMID 9525907]
- Binding partners, no direction known: MEN1 [SPIKE; PMID 12169273]; PTK2B [Adhesome, Wang; PMID 9494093, 9645946]

Intercellular roles and location: intracellular, transmembrane, transmembrane predicted